MNXR203332: 2-methoxy-6-polyprenylphenol 4-hydroxylase

Reaction: 2 oxidized [2Fe-2S]-[ferredoxin] (MNXM1089881) + 2-methoxy-6-(all-trans-nonaprenyl)benzene-1,4-diol (MNXM9853) + H2O (WATER) = 2 reduced [2Fe-2S]-[ferredoxin] (MNXM1089882) + O2 (MNXM735438) + 2-methoxy-6-(all-trans-nonaprenyl)phenol (MNXM8068)
Not balanced or not checked.
Compounds:
- oxidized [2Fe-2S]-[ferredoxin] (MNXM1089881; rheaG:10000)
- 2-methoxy-6-(all-trans-nonaprenyl)benzene-1,4-diol (MNXM9853; chebi:84529), C52H80O3, charge 0, SMILES COC1=C(O)C(C/C=C(\C)CC/C=C(\C)CC/C=C(\C)CC/C=C(\C)CC/C=C(\C)CC/C=C(\C)CC/C=C(\C)CC/C=C(\C)CCC=C(C)C)=CC(O)=C1
- H2O (WATER; mnx:WATER), H2O, charge 0, SMILES [H]O[H]
- reduced [2Fe-2S]-[ferredoxin] (MNXM1089882; rheaG:10001)
- O2 (MNXM735438; chebi:15379), O2, charge 0, SMILES O=O
- 2-methoxy-6-(all-trans-nonaprenyl)phenol (MNXM8068; chebi:84522), C52H80O2, charge 0, SMILES COC1=C(O)C(C/C=C(\C)CC/C=C(\C)CC/C=C(\C)CC/C=C(\C)CC/C=C(\C)CC/C=C(\C)CC/C=C(\C)CC/C=C(\C)CCC=C(C)C)=CC=C1
EC numbers: 1.14.15.46 (2-methoxy-6-polyprenylphenol 4-hydroxylase)

The same reaction in each source database:
- Rhea 81291: 2-methoxy-6-(all-trans-nonaprenyl)phenol + 2 reduced [2Fe-2S]-[ferredoxin] + O2 + 2 H(+) = 2-methoxy-6-(all-trans-nonaprenyl)benzene-1,4-diol + 2 oxidized [2Fe-2S]-[ferredoxin] + H2O
